Pathway figure: The PDGF signaling pathway
Paper: PDGF signaling pathway in hepatic fibrosis pathogenesis and therapeutics. Hua-Zhong Ying, et al. Mol Med Rep. 2017 Dec;16(6):7879-7889. PMC5779870, Figure 1
Automatic matches of the figure's words to Homo sapiens gene names (unchecked): RHOA, PDK1, JAK1, PTEN, MIR675, CEBPB, STAT1

Caption: Schematic representation of the PDGF signaling pathway. PDGF, platelet-derived growth factor; PDGFR, PDGF receptor; miR, microRNA; PI3K, phosphatidylinositol 3-kinase; PLCγ, phospholipase Cγ; Sos, son of sevenless homolog; JAK1, tyrosine-protein kinase JAK1; PDK1, 3-phosphoinositide-dependent protein kinase 1; Akt, RAC-α serine/threonine protein kinase; PTEN, phosphatidylinositol 3,4,5-trisphosphate 3-phosphatase and dual-specificity protein phosphatase PTEN; ROCK, Rho-associated protein kinase 1; MLC, membrane protein MLC; NF-κB, nuclear factor-κB; IKKα, inhibitor of NF-κB kinase subunit α; C/EBPβ, CCAAT/enhancer-binding protein β; STAT, signal transducer and activator of transcription; MEK, dual specificity mitogen-activated protein kinase kinase; Erk, extracellular signal-regulated kinase; AP-1, transcription factor AP-1; TIMP, metalloproteinase inhibitor; c-Myc, myc proto-oncogene protein; CT1, cardiotrophin 1.
